# Shh, sonic hedgehog (Mus musculus)

Lipid-related gene in the LIPID MAPS Proteome Database (LMP002282). Gene ID 20423. UniProt Q62226.

Synonyms: 9530036O11Rik; Dsh; Hhg1; Hx; Hxl3; M100081
Alternate names: sonic hedgehog protein; HHG-1; short digits; hemimelic extra toes
Map Location: 5 B1 5 14.39 cM
Function: Intercellular signal essential for a variety of patterning events during development: signal produced by the notochord that induces ventral cell fate in the neural tube and somites, and the polarizing signal for patterning of the anterior- posterior axis of the developing limb bud. Displays both floor plate- and motor neuron-inducing activity. The threshold concentration of N-product required for motor neuron induction is 5-fold lower than that required for floor plate induction. Activates the transcription of target genes by interacting with its receptor PTCH1 to prevent normal inhibition by PTCH1 on the constitutive signaling activity of SMO. {ECO:0000269 PubMed:14687547, ECO:0000269 PubMed:7736596}.
Induction: By retinoic acid.
Ptm: Cholesterylation is required for N-product targeting to lipid rafts and multimerization. {ECO:0000269 PubMed:8824192}.
Ptm: N-palmitoylation of Cys-25 by HHAT is required for N-product multimerization and full activity. {ECO:0000269 PubMed:11486055, ECO:0000269 PubMed:15075292}.
Ptm: The C-terminal domain displays an autoproteolysis activity and a cholesterol transferase activity. Both activities result in the cleavage of the full-length protein and covalent attachment of a cholesterol moiety to the C-terminal of the newly generated N- terminal fragment (N-product). The N-product is the active species in both local and long-range signaling, whereas the C-product has no signaling activity. {ECO:0000269 PubMed:7720571, ECO:0000269 PubMed:7736596, ECO:0000269 PubMed:7891723}.
Similarity: Belongs to the hedgehog family. {ECO:0000305}.
Subcellular Location: Sonic hedgehog protein C-product: Secreted, extracellular space. Note=The C-terminal peptide diffuses from the cell.
Subcellular Location: Sonic hedgehog protein N-product: Cell membrane; Lipid-anchor. Note=The N-product either remains associated with lipid rafts at the cell surface, or forms freely diffusible active multimers with its hydrophobic lipid-modified N- and C-termini buried inside.
Subunit: Interacts with HHATL/GUP1 which negatively regulates HHAT-mediated palmitoylation of the SHH N-terminus. N-product is active as a multimer. Interacts with BOC and CDON. Interacts with HHIP. {ECO:0000269 PubMed:15075292, ECO:0000269 PubMed:18081866, ECO:0000269 PubMed:18794898, ECO:0000269 PubMed:19561611, ECO:0000269 PubMed:20519495, ECO:0000269 PubMed:7477329}.
Tissue Specificity: Expressed in a number of embryonic tissues including the notochord, ventral neural tube, floor plate, lung bud, zone of polarizing activity and posterior distal mesenchyme of limbs. In the adult, expressed in lung and neural retina.
KEGG pathways: Basal cell carcinoma
GO function: calcium ion binding (ISS); glycoprotein binding (IDA); glycosaminoglycan binding (IDA); laminin-1 binding (IDA); patched binding (IPI); zinc ion binding (ISS)
GO process: anatomical structure development (IMP); anatomical structure formation involved in morphogenesis (IMP); androgen metabolic process (IMP); angiogenesis (IDA); anterior/posterior pattern specification (IMP); apoptotic process (IGI); apoptotic signaling pathway (IDA); artery development (IMP); axon guidance (IDA); Bergmann glial cell differentiation (IDA); blood coagulation (IMP); branching involved in prostate gland morphogenesis (IDA); branching involved in salivary gland morphogenesis (IMP); branching involved in ureteric bud morphogenesis (IMP); branching morphogenesis of an epithelial tube (IMP); bud outgrowth involved in lung branching (IMP); camera-type eye development (IDA); canonical Wnt signaling pathway (IDA); CD4-positive or CD8-positive, alpha-beta T cell lineage commitment (IMP); cell-cell signaling (IMP); cell development (IMP); cell fate commitment (IGI); cell fate specification (IDA); cell proliferation (IGI); cellular response to lithium ion (IDA); central nervous system development (IMP); cerebellar granule cell precursor proliferation (IGI); determination of left/right asymmetry in lateral mesoderm (IMP); determination of left/right symmetry (IMP); developmental growth (IMP); digestive tract morphogenesis (IMP); dorsal/ventral neural tube patterning (IMP); dorsal/ventral pattern formation (IGI); ectoderm development (IMP); embryonic digestive tract morphogenesis (TAS); embryonic digit morphogenesis (IMP); embryonic foregut morphogenesis (IMP); embryonic forelimb morphogenesis (IMP); embryonic hindlimb morphogenesis (IMP); embryonic limb morphogenesis (IMP); embryonic morphogenesis (IMP); embryonic organ development (IMP); embryonic skeletal system development (IGI); endocytosis (IDA); epithelial cell proliferation involved in salivary gland morphogenesis (IMP); epithelial-mesenchymal cell signaling (IMP); epithelial-mesenchymal signaling involved in prostate gland development (IGI); epithelial tube branching involved in lung morphogenesis (IMP); establishment of cell polarity (IDA); forebrain development (IGI); formation of anatomical boundary (IMP); hair follicle development (IMP); hair follicle morphogenesis (IMP); heart development (IMP); heart looping (IMP); hindbrain development (IMP); hindgut morphogenesis (IMP); inner ear development (IMP); intein-mediated protein splicing (IEA); intermediate filament organization (IMP); kidney development (IMP); left lung development (IMP); limb bud formation (IMP); limb development (IMP); lung-associated mesenchyme development (IMP); lung development (IMP); lung epithelium development (IMP); lung lobe morphogenesis (IMP); lung morphogenesis (IMP); lymphoid progenitor cell differentiation (IMP); male genitalia development (IMP); mesenchymal cell proliferation (IMP); mesenchymal cell proliferation involved in lung development (IDA); mesenchymal smoothened signaling pathway involved in prostate gland development (IMP); metanephric mesenchymal cell proliferation involved in metanephros development (IMP); metanephros development (IMP); midbrain development (IGI); multicellular structure septum development (IMP); myoblast differentiation (IDA); myotube differentiation (IMP); negative regulation of alpha-beta T cell differentiation (IMP); negative regulation of apoptotic process (IDA); negative regulation of canonical Wnt signaling pathway (IMP); negative regulation of cell differentiation (IDA); negative regulation of cell migration (IDA); negative regulation of cholesterol efflux (IMP); negative regulation of gene expression (IMP); negative regulation of kidney smooth muscle cell differentiation (IDA); negative regulation of mesenchymal cell apoptotic process (IMP); negative regulation of proteasomal ubiquitin-dependent protein catabolic process (IMP); negative regulation of protein catabolic process (IMP); negative regulation of T cell proliferation (IMP); negative regulation of transcription elongation from RNA polymerase II promoter (IDA); negative regulation of transcription from RNA polymerase II promoter (IMP); negative regulation of ureter smooth muscle cell differentiation (IDA); negative regulation of Wnt signaling pathway (IDA); negative thymic T cell selection (IMP); neural crest cell migration (IMP); neuroblast proliferation (IDA); neuron fate commitment (IMP); odontogenesis (IDA); odontogenesis of dentin-containing tooth (IMP); oligodendrocyte development (IDA); oligodendrocyte differentiation (IGI); organ formation (IMP); osteoblast development (IDA); palate development (IMP); pancreas development (IMP); patterning of blood vessels (IMP); pattern specification process (IMP); polarity specification of anterior/posterior axis (IMP); positive regulation of alpha-beta T cell differentiation (IMP); positive regulation of cell differentiation (IMP); positive regulation of cell division (IEA); positive regulation of cell proliferation (IDA); positive regulation of cerebellar granule cell precursor proliferation (IDA); positive regulation of epithelial cell proliferation involved in prostate gland development (IMP); positive regulation of gene expression (IMP); positive regulation of hh target transcription factor activity (IMP); positive regulation of immature T cell proliferation in thymus (IMP); positive regulation of kidney smooth muscle cell differentiation (IDA); positive regulation of mesenchymal cell proliferation (IMP); positive regulation of mesenchymal cell proliferation involved in ureter development (IMP); positive regulation of neuroblast proliferation (IDA); positive regulation of oligodendrocyte differentiation (IDA); positive regulation of protein import into nucleus (IGI); positive regulation of sclerotome development (IEA); positive regulation of skeletal muscle cell proliferation (IMP); positive regulation of skeletal muscle tissue development (IMP); positive regulation of smoothened signaling pathway (ISS); positive regulation of striated muscle cell differentiation (IMP); positive regulation of T cell differentiation in thymus (IMP); positive regulation of transcription, DNA-templated (IDA); positive regulation of transcription from RNA polymerase II promoter (IDA); positive regulation of ureter smooth muscle cell differentiation (IMP); positive regulation of Wnt signaling pathway (IMP); positive thymic T cell selection (IMP); primary prostatic bud elongation (IDA); prostate epithelial cord elongation (IDA); prostate gland development (IMP); protein localization to nucleus (IDA); proteolysis (IEA); regulation of cell proliferation (IDA); regulation of epithelial cell proliferation involved in prostate gland development (IMP); regulation of gene expression (IDA); regulation of mesenchymal cell proliferation involved in prostate gland development (IMP); regulation of odontogenesis (IMP); regulation of prostatic bud formation (IDA); regulation of proteolysis (IDA); regulation of transcription, DNA-templated (IMP); respiratory tube development (IMP); right lung development (IMP); salivary gland cavitation (IDA); signal transduction (TAS); skin development (IMP); smoothened signaling pathway (IDA); smoothened signaling pathway involved in regulation of cerebellar granule cell precursor cell proliferation (IDA); somite development (IMP); spinal cord dorsal/ventral patterning (IMP); spinal cord motor neuron differentiation (IGI); stem cell development (IMP); striated muscle cell differentiation (IDA); striated muscle tissue development (IMP); T cell differentiation in thymus (IMP); telencephalon regionalization (IMP); thalamus development (IMP); thymus development (IMP); thyroid gland development (IMP); trachea development (IMP); trachea morphogenesis (IMP); vasculature development (IMP); vasculogenesis (IDA); vasculogenesis involved in coronary vascular morphogenesis (TAS)
GO component: cell surface (IDA); extracellular matrix (IDA); extracellular space (IDA); membrane (IDA); membrane raft (IDA); nucleus (IDA); plasma membrane (IEA)
Domains: Hedgehog protein; Hedgehog protein, Hint domain; Hedgehog signalling/DD-peptidase zinc-binding domain; Hedgehog, N-terminal signalling domain; Hedgehog/Intein (Hint) domain; Hint domain C-terminal; Hint domain N-terminal; Intein splice site